MMP9
Organism: Homo sapiens
Protein name: Matrix metalloproteinase-9

Ligands in cell-cell communication lists:
- A2M (Alpha-2-macroglobulin): listed by NicheNet v2
- AREG (Amphiregulin): listed by NicheNet v2
- MMP26 (Matrix metalloproteinase-26): listed by NicheNet v2
- PZP (Pregnancy zone protein): listed by NicheNet v2
- RECK (Reversion-inducing cysteine-rich protein with Kazal motifs): listed by NicheNet v2; most lists have ligand and receptor the other way round
- TIMP1 (Metalloproteinase inhibitor 1): listed by NicheNet v2
- TIMP3 (Metalloproteinase inhibitor 3): listed by NicheNet v2